A KEGG ortholog group

Pathways:
Ribosome (map03010)

Functional classification:
KEGG Orthology (KO) > Brite Hierarchies > Protein families: genetic information processing > Ribosome
Ribosome > Ribosomal proteins > Mitochondria/ Chloroplast > Small subunit
Ribosomal proteins [br01610.html] > Ribosomal proteins in prokaryotes and eukaryotes

The ortholog described above: small subunit ribosomal protein S33
KEGG ortholog K17411
Symbol: MRPS33

Genes in model organisms:
Homo sapiens (human): MRPS33
Mus musculus (house mouse): Mrps33
Drosophila melanogaster (fruit fly): mRpS33
Caenorhabditis elegans (nematode): mrps-33
Saccharomyces cerevisiae (budding yeast): RSM27
Arabidopsis thaliana (thale cress): AT5G44710
Rattus norvegicus (rat): Mrps33
Danio rerio (zebrafish): mrps33
Oryza sativa japonica (Japanese rice): 4337808

Cross-references:
GO: 0005763

References:
Cavdar Koc E et al. The small subunit of the mammalian mitochondrial ribosome. Identification of the full complement of ribosomal proteins present. J Biol Chem 276:19363-74 (2001) doi:10.1074/jbc.M100727200
